Pathway: glycine biosynthesis
Organism: Escherichia coli O7:K1 (strain IAI39 / ExPEC)

Class: Amino-acid biosynthesis

Sub-pathway: glycine from L-serine
Step 1 of 1: Serine hydroxymethyltransferase, gene glyA (ECIAI39_2754), UniProt B7NRK2, EC 2.1.2.1
  (6R)-5,10-methylene-5,6,7,8-tetrahydrofolate + glycine + H2O = (6S)-5,6,7,8-tetrahydrofolate + L-serine [RHEA:15481]
  Cofactors: pyridoxal 5'-phosphate
  Location: Cytoplasm
  Evidence for the pathway: by sequence model
